A biochemical reaction

Equation:
L-3-Aminobutyryl-CoA <=> Crotonoyl-CoA + Ammonia

Compounds:
* Ammonia (C00014, NH3)
* Crotonoyl-CoA (C00877, C25H40N7O17P3S)
* L-3-Aminobutyryl-CoA (C05231, C25H43N8O17P3S)

Substrate-product pairs:
* Crotonoyl-CoA / L-3-Aminobutyryl-CoA (RC00833)

Pathways:
* Lysine degradation (map00310)
* Metabolic pathways (map01100)

Name of this reaction: L-3-aminobutyryl-CoA ammonia-lyase
KEGG reaction R03030

Enzymes:
* 3-aminobutyryl-CoA ammonia-lyase (EC 4.3.1.14)

Orthologs:
* 3-aminobutyryl-CoA ammonia-lyase (kal, K18014)

Cross-references:
* RHEA: 10059
